A biochemical reaction

## Equation
Isocitrate + NAD+ <=> 2-Oxoglutarate + CO2 + NADH + H+

## Compounds
NAD+ (C00003, C21H28N7O14P2)
NADH (C00004, C21H29N7O14P2)
CO2 (C00011, CO2)
2-Oxoglutarate (C00026, C5H6O5)
H+ (C00080, H)
Isocitrate (C00311, C6H8O7)

## Substrate-product pairs
NAD+ / NADH (RC00001)
2-Oxoglutarate / Isocitrate (RC00114)
CO2 / Isocitrate (RC02801)

## Pathways
Citrate cycle (TCA cycle) (map00020)
Metabolic pathways (map01100)
Biosynthesis of secondary metabolites (map01110)
Microbial metabolism in diverse environments (map01120)
Carbon metabolism (map01200)
2-Oxocarboxylic acid metabolism (map01210)
Biosynthesis of amino acids (map01230)

## Modules
Citrate cycle (TCA cycle, Krebs cycle) (M00009)
Citrate cycle, first carbon oxidation, oxaloacetate => 2-oxoglutarate (M00010)

This reaction is isocitrate:NAD+ oxidoreductase (decarboxylating).
KEGG reaction R00709

## Enzymes
isocitrate---homoisocitrate dehydrogenase (EC 1.1.1.286)
isocitrate dehydrogenase (NAD+) (EC 1.1.1.41)

## Orthologs
isocitrate dehydrogenase (NAD+) (IDH3, K00030): human IDH3A, IDH3B, IDH3G; budding yeast IDH1, IDH2; Arabidopsis IDH-IV, IDH2, IDH-VI, IDH1, IDH-III, IDH-V
isocitrate--homoisocitrate dehydrogenase (HICDH, K17753)

## Cross-references
RHEA: 23635
